Pathway figure: A HH/Gli-Foxf1-Wnt signaling network controlling Sox9+ chondrogenesis
Paper: Disruption of a Hedgehog-Foxf1-Rspo2 signaling axis leads to tracheomalacia and a loss of Sox9+ tracheal chondrocytes. Talia Nasr, et al. Dis Model Mech. 2021 Feb 1;14(2):dmm046573. PMC7875488, F7
Text mining of the figure suggests these Homo sapiens genes: WNT7B, SHH, IHH, NOTUM, WNT11, WNT4, FOXF1, RSPO2, SOX9

Caption: Model of a HH/Gli-Foxf1-Wnt signaling network controlling Sox9+ chondrogenesis. HH/Gli signals from the epithelium (yellow) result in more Gli2/3 activator (GliA) than Gli repressor (GliR). Activated Gli2/3 directly stimulates Foxf1 expression, which in turn supports growth and survival of the tracheal mesoderm (pink). Foxf1 and Gli transcription factors cooperate to directly promote Sox9 transcription. In addition, Gli and Foxf1 promote the expression of a number of Wnt pathway components in the mesenchyme, including Rspo2, Wnt4, Wnt11 and Notum, which act in concert with epithelial Wnt7b and Wls to further enhance and maintain Sox9 expression. Wnt/β-catenin signaling in the ventral tracheal mesoderm is essential for tracheal chondrogenesis. Notum, another direct Gli and Foxf1 target, attenuates Wnt/β-catenin signaling, possibly to regulate chondrocyte maturation. In the dorsal tracheal mesenchyme (green), which is thought to have lower Wnt and BMP signaling, Gli-Foxf1 does not activate Sox9+ chondrogenesis, and the tissue adopts a smooth muscle fate.
